Norcoclaurine (cpd03787) in ModelSEED biochemistry

formula C16H18NO3, charge 1, mass 271.0; SMILES Oc1ccc(CC2[NH2+]CCc3cc(O)c(O)cc32)cc1; InChIKey WZRCQWQRFZITDX-UHFFFAOYSA-O

Synonyms: (R,S)-Norcoclaurine; (RS)-norcoclaurinium cation; (S)-norcoclaurine; 1,2,3,4-tetrahydro-1-[(4-hydroxyphenyl)methyl]-6,7-isoquinolinediol; 6,7-Dihydroxy-1-[(4-hydroxyphenyl)methyl]-1,2,3,4- tetrahydroisoquinoline; 6,7-Dihydroxy-1-[(4-hydroxyphenyl)methyl]-1,2,3,4-tetrahydroisoquinoline; 6,7-dihydroxy-1-(4-hydroxybenzyl)-1,2,3,4-tetrahydroisoquinolinium; Higenamine

KEGG C06346; MetaCyc CPD-21764, S-NORCOCLAURINE; ChEBI 58482

Formed in:
- Dopamine + 4-Hydroxyphenylacetaldehyde => H2O + Norcoclaurine (rxn27097, EC 4.2.1.78)
Consumed in:
- S-Adenosyl-L-methionine + Norcoclaurine <=> S-Adenosyl-homocysteine + H+ + Coclaurine (rxn03500, EC 2.1.1.128)
- S-Adenosyl-L-methionine + Norcoclaurine <=> S-Adenosyl-homocysteine + H+ + (S)-isococlaurine (rxn57152)